(1R,2R,4R)-Dihydrocarveol (cpd08250) in ModelSEED biochemistry

formula C10H18O, charge 0, mass 154.0; SMILES C=C(C)[C@@H]1CC[C@@H](C)[C@H](O)C1; InChIKey KRCZYMFUWVJCLI-OPRDCNLKSA-N

Synonyms: (-)-Dihydrocarveol; (-)-dihydrocarveol; (1R,2R,4R)-p-menth-8-en-2-ol; (1R,2R,5R)-2-methyl-5-(prop-1-en-2-yl)cyclohexanol; (1R,2R,5R)-5-isopropenyl-2-methylcyclohexanol

KEGG C11396; MetaCyc CPD-10027; ChEBI 149

Formed in:
- NADPH + (R)-(+)-Citronellal => NADP + H+ + (1R,2R,4R)-Dihydrocarveol (rxn35764, EC 1.1.1.71)
- NADH + (R)-(+)-Citronellal => NAD + H+ + (1R,2R,4R)-Dihydrocarveol (rxn35765, EC 1.1.1.71)
- NADPH + (S)-(-)-Citronellal => NADP + H+ + (1R,2R,4R)-Dihydrocarveol (rxn35766, EC 1.1.1.71)
- NADH + (S)-(-)-Citronellal => NAD + H+ + (1R,2R,4R)-Dihydrocarveol (rxn35767, EC 1.1.1.71)
- NADPH + Decanal => NADP + 3 H+ + (1R,2R,4R)-Dihydrocarveol (rxn35768, EC 1.1.1.71)
- NADH + Decanal => NAD + 3 H+ + (1R,2R,4R)-Dihydrocarveol (rxn35769, EC 1.1.1.71)
- NADPH + H+ + Geranial => NADP + (1R,2R,4R)-Dihydrocarveol (rxn35770, EC 1.1.1.71)
- NADH + H+ + Geranial => NAD + (1R,2R,4R)-Dihydrocarveol (rxn35771, EC 1.1.1.71)
Consumed in:
- (1R,2R,4R)-Dihydrocarveol => 2 H+ + (1R,4R)-Dihydrocarvone (rxn04242, EC 1.1.1.296)
- NADP + (1R,2R,4R)-Dihydrocarveol => NADPH + H+ + 4-isopropylcyclohexenecarbaldehyde (rxn35762, EC 1.1.1.71)
- NAD + (1R,2R,4R)-Dihydrocarveol => NADH + H+ + 4-isopropylcyclohexenecarbaldehyde (rxn35763, EC 1.1.1.71)
- NAD + (1R,2R,4R)-Dihydrocarveol <=> NADH + H+ + (1R,4R)-Dihydrocarvone (rxn39694)